Organism: Neisseria meningitidis serogroup A / serotype 4A (strain DSM 15465 / Z2491)

Member: Bifunctional protein GlmU, gene glmU (NMA0284), UniProt Q9JWN3, EC 2.7.7.23, 2.3.1.157
  alpha-D-glucosamine 1-phosphate + acetyl-CoA = N-acetyl-alpha-D-glucosamine 1-phosphate + CoA + H(+) [RHEA:13725]
  N-acetyl-alpha-D-glucosamine 1-phosphate + UTP + H(+) = UDP-N-acetyl-alpha-D-glucosamine + diphosphate [RHEA:13509]
  Cofactors: Mg(2+)
  Location: Cytoplasm
  Evidence for the pathway: by sequence model
Member: Lipid-A-disaccharide synthase, gene lpxB (NMA0069), UniProt Q9JX45, EC 2.4.1.182
  a lipid X + a UDP-2-N,3-O-bis[(3R)-3-hydroxyacyl]-alpha-D-glucosamine = a lipid A disaccharide + UDP + H(+) [RHEA:67828]
  Function: Condensation of UDP-2,3-diacylglucosamine and 2,3-diacylglucosamine-1-phosphate to form lipid A disaccharide, a precursor of lipid A, a phosphorylated glycolipid that anchors the lipopolysaccharide to the outer membrane of the cell.
Member: UDP-3-O-acylglucosamine N-acyltransferase, gene lpxD (NMA0087), UniProt Q9JX29, EC 2.3.1.191
  a UDP-3-O-[(3R)-3-hydroxyacyl]-alpha-D-glucosamine + a (3R)-hydroxyacyl-[ACP] = a UDP-2-N,3-O-bis[(3R)-3-hydroxyacyl]-alpha-D-glucosamine + holo-[ACP] + H(+) [RHEA:53836]
  Function: Catalyzes the N-acylation of UDP-3-O-acylglucosamine using 3-hydroxyacyl-ACP as the acyl donor. Is involved in the biosynthesis of lipid A, a phosphorylated glycolipid that anchors the lipopolysaccharide to the outer membrane of the cell.
  Evidence for the pathway: by sequence model

Pathway: LPS lipid A biosynthesis (bacterial outer membrane biogenesis) in Neisseria meningitidis serogroup A / serotype 4A (strain DSM 15465 / Z2491).
